DKK3-related signaling pathways in Wnt/Beta-catenin and non-canonical Wnt signaling
WIF1 and DKK3 in prostate cancer: from molecular pathways to therapeutic targets: a narrative review. Zhiliang Xia, et al. Transl Androl Urol. 2024 Nov 28;13(11). PMC11650354, F4

The DKK3-related signaling pathways in Wnt/β-catenin and non-canonical Wnt signaling. PCP, planar cell polarity; MYC, v-myc avian myelocytomatosis viral oncogene homolog

Possible Homo sapiens genes, matched automatically to the figure's text: DKK3, CTNNB1, MYC, CCND1, AXIN2
